A KEGG ortholog group

Pathways:
* Bacterial chemotaxis (map02030)
* Flagellar assembly (map02040)

Functional classification:
* KEGG Orthology (KO) > Brite Hierarchies > Protein families: signaling and cellular processes > Transporters
* KEGG Orthology (KO) > Brite Hierarchies > Protein families: signaling and cellular processes > Bacterial motility proteins
* Transporters > Other transporters > Pores ion channels
* Bacterial motility proteins > Flagellar system > Flagellar assembly proteins > Stator

The ortholog described above: chemotaxis protein MotB
KEGG ortholog K02557
Symbol: motB

Genes in model organisms:
* Escherichia coli K-12 MG1655: motB
* Bacillus subtilis subsp. subtilis 168: motB, ytxE
* Pseudomonas aeruginosa PAO1: motD, motB

Cross-references:
* COG: COG1360
* TC: 1.A.30.1

References:
* Stader J et al. Nucleotide sequence of the Escherichia coli motB gene and site-limited incorporation of its product into the cytoplasmic membrane. J Bacteriol 166:244-52 (1986) PMID:3007435
